FAD biosynthesis in Methanococcus aeolicus (strain ATCC BAA-1280 / DSM 17508 / OCM 812 / Nankai-3)

Class: Cofactor biosynthesis

Sub-pathway: FAD from FMN
Step 1 of 1: FAD synthase, gene ribL (Maeo_1304), UniProt A6UWK8, EC 2.7.7.2
  FMN + ATP + H(+) = FAD + diphosphate [RHEA:17237]
  Cofactors: a divalent metal cation
  Evidence for the pathway: by sequence model
